MNXR200661: reaction in the MetaNetX namespace

Reaction: an acyl-phosphate-[fatty acid-binding protein] (MNXM1096751) + a monounsaturated fatty acid (MNXM1136473) = an acyl-[fatty acid-binding protein] (MNXM1096804) + a monounsaturated acyl phosphate (MNXM1562999)
Not balanced or not checked.
Compounds:
- an acyl-phosphate-[fatty acid-binding protein] (MNXM1096751; metacycM:Acyl-PO4-FAKB)
- a monounsaturated fatty acid (MNXM1136473; metacycM:Monounsaturated-fatty-acids), CO2*, charge -1, SMILES [*]C(=O)[O-]
- an acyl-[fatty acid-binding protein] (MNXM1096804; metacycM:Fatty-Acid-FAKB)
- a monounsaturated acyl phosphate (MNXM1562999; metacycM:Monounsaturated-Acyl-Phosphates), CO5P*, charge -2, SMILES [*]C(=O)OP(=O)([O-])[O-]

The same reaction in each source database:
- MetaCyc RXN2PN2-5: an acyl-phosphate-[fatty acid-binding protein] + a monounsaturated fatty acid => a monounsaturated acyl phosphate + an acyl-[fatty acid-binding protein]
